Analysis of metabolic pathways associated with root pruning and photosynthesis
The Molecular Mechanism and Effects of Root Pruning Treatment on Blueberry Tree Growth. Liwei Chu, et al. Plants (Basel). 2025 Aug;14(15). PMC12348567, F7

Analysis of metabolic pathways associated with root pruning and photosynthesis. (A) Analysis of DEGs associated with the photosynthetic pathway. The data presented in the heatmap is the average of three biological replicates. Enzyme reactions associated with gene expression involving each step are presented on the corresponding arrows containing cytochrome c6 and Pet J. The gene expression involved in this process was Pet J (Vadar_g7406). (B) Analysis of DEGs associated with carbon metabolism and tricarboxylic acid cycle pathways. The data presented in the heatmap are the average of three biological replicates. Enzyme reactions associated with gene expression involving each step are presented on the corresponding arrows, containing aldose 1-epimerase (GALM), dihydrolipoyl dehydrogenase (DLD), and malate dehydrogenase (MDH2). The genes involved were GALM (Vadar_g20155 and Vadar_g20154), DLD (Vadar_g11578), and MDH2 (Vadar_g46714). CK, non-root pruning; CT, root pruning
